geraniol (part 2 of 2)
Homo sapiens, Comparative Toxicogenomics Database, MeSH C007836

- geraniol results in increased negative regulation of cell population proliferation, in Pancreas, Cell Line, Tumor (PMID 17138864, 23801065, 9075204)
- geraniol results in increased negative regulation of cell population proliferation, in Caco-2 Cells (PMID 11408542, 12388655)
- geraniol results in increased negative regulation of cell population proliferation, in MCF-7 Cells (PMID 15450939)
- geraniol results in increased negative regulation of cell population proliferation, in Hep G2 Cells (PMID 16462894, 21735455, 23668785)
- geraniol results in increased negative regulation of cell population proliferation, in Liver, Hepatocytes, Cell Line, Tumor (PMID 30506710)
- geraniol results in increased negative regulation of cell population proliferation, in A549 Cells (PMID 24875281, 32119866)
- geraniol results in increased negative regulation of cell population proliferation, in Keratinocytes, Cell Line (PMID 19878710)
- geraniol results in increased negative regulation of cell population proliferation, in PC-3 Cells (PMID 21371438)
- geraniol results in increased negative regulation of cell population proliferation, in PC-3 Cells, Heterografts (PMID 21371438)
- [geraniol results in increased susceptibility to Cisplatin] which results in increased negative regulation of cell population proliferation, in PC-3 Cells (PMID 21371438)
- [geraniol results in increased susceptibility to Docetaxel] which results in increased negative regulation of cell population proliferation, in PC-3 Cells (PMID 21371438)
- [geraniol results in increased susceptibility to Docetaxel] which results in increased negative regulation of cell population proliferation, in PC-3 Cells, Heterografts (PMID 21371438)
- [geraniol results in increased susceptibility to Doxorubicin] which results in increased negative regulation of cell population proliferation, in PC-3 Cells (PMID 21371438)
- [geraniol results in increased susceptibility to Etoposide] which results in increased negative regulation of cell population proliferation, in PC-3 Cells (PMID 21371438)
- [geraniol results in increased susceptibility to Fluorouracil] which results in increased negative regulation of cell population proliferation, in PC-3 Cells (PMID 21371438)
- [geraniol results in increased susceptibility to Paclitaxel] which results in increased negative regulation of cell population proliferation, in PC-3 Cells (PMID 21371438)
- Simvastatin promotes the reaction [geraniol results in increased negative regulation of cell population proliferation], in Hep G2 Cells (PMID 21735455)
- geraniol results in increased negative regulation of cholesterol biosynthetic process, in A549 Cells, Heterografts (PMID 24875281)
- geraniol results in increased negative regulation of cholesterol biosynthetic process, in A549 Cells (PMID 24875281)
- geraniol results in increased negative regulation of cholesterol import, in Hep G2 Cells (PMID 16462894)
- geraniol results in increased negative regulation of DNA biosynthetic process, in Caco-2 Cells (PMID 11408542)
- geraniol results in increased negative regulation of ERK1 and ERK2 cascade, in Liver, Hepatocytes, Cell Line, Tumor (PMID 30506710)
- geraniol results in increased negative regulation of G1/S transition of mitotic cell cycle, in MCF-7 Cells (PMID 15450939)
- geraniol results in increased negative regulation of G1/S transition of mitotic cell cycle, in Caco-2 Cells (PMID 11408542)
- geraniol results in increased negative regulation of G2/M transition of mitotic cell cycle, in MCF-7 Cells (PMID 15450939)
- geraniol results in increased negative regulation of G2/M transition of mitotic cell cycle, in Colon, Cell Line, Tumor (PMID 29745075)
- geraniol results in increased negative regulation of hydrolase activity, in Caco-2 Cells (PMID 11961066)
- [geraniol results in increased negative regulation of hydrolase activity] which results in decreased sucrose alpha-glucosidase activity, in Caco-2 Cells (PMID 11961066)
- geraniol inhibits the reaction [Rotenone results in increased negative regulation of mitochondrial electron transport, NADH to ubiquinone], in Neural Stem Cells, Cell Line, Tumor (PMID 30141137)
- E2F8 protein inhibits the reaction [geraniol results in increased negative regulation of mitotic cell cycle], in Prostate, Cell Line, Tumor (PMID 27683099)
- geraniol results in increased negative regulation of mitotic cell cycle, in Prostate, Cell Line, Tumor (PMID 27683099)
- geraniol results in increased negative regulation of mitotic cell cycle, in Pancreas, Cell Line, Tumor (PMID 17138864)
- geraniol results in increased negative regulation of mitotic cell cycle, in Hep G2 Cells (PMID 23668785)
- geraniol results in increased negative regulation of mitotic cell cycle, in PC-3 Cells (PMID 21371438)
- geraniol results in increased negative regulation of mitotic cell cycle, in PC-3 Cells, Heterografts (PMID 21371438)
- geraniol results in increased negative regulation of mitotic cell cycle, in A549 Cells (PMID 32119866)
- geraniol results in increased negative regulation of phosphatidylcholine biosynthetic process, in Hep G2 Cells (PMID 23668785)
- geraniol results in increased negative regulation of protein kinase B signaling, in PC-3 Cells (PMID 22200837)
- geraniol results in increased negative regulation of superoxide dismutase activity, in Hep G2 Cells (PMID 32119866)
- geraniol results in increased polyamine acetylation, in Caco-2 Cells (PMID 11408542)
- geraniol results in decreased polyamine biosynthetic process, in Caco-2 Cells (PMID 11408542)
- [geraniol results in decreased polyamine biosynthetic process] which results in decreased abundance of Putrescine, in Caco-2 Cells (PMID 11408542)
- geraniol results in increased positive regulation of adenylate cyclase-activating G protein-coupled receptor signaling pathway, in Colon, Enteroendocrine Cells, Cell Line, Tumor (PMID 29070885)
- 9-(tetrahydro-2-furyl)-adenine inhibits the reaction [geraniol results in increased positive regulation of adenylate cyclase activity], in Colon, Enteroendocrine Cells, Cell Line, Tumor (PMID 29070885)
- geraniol results in increased positive regulation of adenylate cyclase activity, in Colon, Enteroendocrine Cells, Cell Line, Tumor (PMID 29070885)
- geraniol inhibits the reaction [Rotenone results in increased positive regulation of apoptotic process], in Neural Stem Cells, Cell Line, Tumor (PMID 30141137)
- geraniol promotes the reaction [Gemcitabine results in increased positive regulation of apoptotic process], in Pancreas, Cell Line, Tumor (PMID 23801065)
- geraniol results in increased positive regulation of apoptotic process, in Hep G2 Cells (PMID 23668785)
- geraniol results in increased positive regulation of apoptotic process, in Pancreas, Cell Line, Tumor (PMID 12530055, 23801065)
- geraniol results in increased positive regulation of apoptotic process, in Liver, Hepatocytes, Cell Line, Tumor (PMID 30506710)
- geraniol results in increased positive regulation of apoptotic process, in A549 Cells, Heterografts (PMID 24875281)
- geraniol results in increased positive regulation of apoptotic process, in PC-3 Cells (PMID 21371438, 22200837)
- geraniol results in increased positive regulation of apoptotic process, in PC-3 Cells, Heterografts (PMID 21371438)
- geraniol results in increased positive regulation of apoptotic process, in Colon, Cell Line, Tumor (PMID 29745075)
- geraniol results in increased positive regulation of autophagy, in PC-3 Cells (PMID 22200837)
- geraniol results in increased positive regulation of calcium ion import across plasma membrane, in Colon, Enteroendocrine Cells, Cell Line, Tumor (PMID 29070885)
- geraniol promotes the reaction [Fluorouracil results in increased positive regulation of cell death], in Colon, Cell Line, Tumor (PMID 11961066)
- geraniol results in increased positive regulation of cytosolic calcium ion concentration, in PC-3 Cells (PMID 21371438)
- geraniol results in increased positive regulation of cytosolic calcium ion concentration, in HEK293 Cells (PMID 21371438)
- [geraniol affects (R)-mevalonic acid metabolic process] which results in increased positive regulation of fatty acid biosynthetic process, in Hep G2 Cells (PMID 16462894)
- geraniol inhibits the reaction [[Tetradecanoylphorbol Acetate co-treated with Calcimycin] results in increased positive regulation of histamine secretion by mast cell], in Mast Cells, Cell Line (PMID 30254419)
- geraniol results in increased positive regulation of JNK cascade, in Liver, Hepatocytes, Cell Line, Tumor (PMID 30506710)
- geraniol results in increased positive regulation of leukocyte activation, in Leukocytes, Mononuclear (PMID 11312644)
- geraniol results in increased positive regulation of membrane depolarization, in Caco-2 Cells, Cell Membrane (PMID 12388655)
- geraniol results in increased positive regulation of membrane permeability, in Caco-2 Cells, Cell Membrane (PMID 12388655)
- geraniol results in increased positive regulation of mitochondrial depolarization, in PC-3 Cells (PMID 21371438)
- geraniol inhibits the reaction [Rotenone results in decreased positive regulation of mitochondrial membrane potential], in Neural Stem Cells, Cell Line, Tumor (PMID 30141137)
- geraniol inhibits the reaction [TNF protein results in increased positive regulation of neutrophil aggregation], in Neutrophils (PMID 14668091)
- geraniol inhibits the reaction [Rotenone results in increased positive regulation of nitric oxide biosynthetic process], in Neural Stem Cells, Cell Line, Tumor (PMID 30141137)
- geraniol inhibits the reaction [[Tetradecanoylphorbol Acetate co-treated with Calcimycin] results in increased positive regulation of p38MAPK cascade], in Mast Cells, Cell Line (PMID 30254419)
- geraniol results in increased positive regulation of p38MAPK cascade, in Liver, Hepatocytes, Cell Line, Tumor (PMID 30506710)
- geraniol inhibits the reaction [[Tetradecanoylphorbol Acetate co-treated with Calcimycin] results in increased positive regulation of protein import into nucleus], in Mast Cells, Cell Line (PMID 30254419)
- geraniol inhibits the reaction [[[Tetradecanoylphorbol Acetate co-treated with Calcimycin] results in increased positive regulation of protein import into nucleus] which affects the localization of RELA protein], in Mast Cells, Cell Line (PMID 30254419)
- geraniol results in increased positive regulation of protein serine/threonine kinase activity, in PC-3 Cells (PMID 22200837)
- geraniol inhibits the reaction [Rotenone results in increased positive regulation of reactive oxygen species biosynthetic process], in Neural Stem Cells, Cell Line, Tumor (PMID 30141137)
- geraniol results in increased positive regulation of reactive oxygen species biosynthetic process, in Liver, Hepatocytes, Cell Line, Tumor (PMID 30506710)
- geraniol results in increased positive regulation of reactive oxygen species biosynthetic process, in Hep G2 Cells (PMID 32119866)
- [Acetylcysteine results in increased positive regulation of reactive oxygen species metabolic process] inhibits the reaction [geraniol results in increased abundance of Reactive Oxygen Species], in Hep G2 Cells (PMID 32119866)
- [Sorbitol results in increased positive regulation of response to drug] which results in increased susceptibility to geraniol, in Nails (PMID 25414073)
- geraniol inhibits the reaction [Rotenone results in increased positive regulation of response to endoplasmic reticulum stress], in Neural Stem Cells, Cell Line, Tumor (PMID 30141137)
- geraniol inhibits the reaction [SNCA protein results in increased positive regulation of transferase activity], in Head (PMID 27026137)
- geraniol inhibits the reaction [Rotenone results in decreased protein lipidation involved in autophagosome assembly], in Neural Stem Cells, Cell Line, Tumor (PMID 30141137)
- geraniol results in decreased protein localization to plasma membrane, in A549 Cells, Heterografts (PMID 24875281)
- geraniol inhibits the reaction [SNCA protein results in increased protein oxidation], in Head (PMID 27026137)
- [geraniol affects (R)-mevalonic acid metabolic process] which results in decreased protein prenylation, in Hep G2 Cells (PMID 16462894)
- geraniol affects regulation of lipid biosynthetic process, in Hep G2 Cells (PMID 21735455)
- [geraniol affects regulation of lipid biosynthetic process] which results in decreased chemical synthesis of Cholesterol, in Hep G2 Cells (PMID 21735455)
- [geraniol affects regulation of lipid biosynthetic process] which results in increased chemical synthesis of Cholesterol Esters, in Hep G2 Cells (PMID 21735455)
- [geraniol affects regulation of lipid biosynthetic process] which results in increased chemical synthesis of Fatty Acids, in Hep G2 Cells (PMID 21735455)
- [geraniol affects regulation of lipid biosynthetic process] which results in increased chemical synthesis of Sphingomyelins, in Hep G2 Cells (PMID 21735455)
- [geraniol affects regulation of lipid biosynthetic process] which results in increased chemical synthesis of Squalene, in Hep G2 Cells (PMID 21735455)
- [geraniol affects regulation of lipid biosynthetic process] which results in increased chemical synthesis of Triglycerides, in Hep G2 Cells (PMID 21735455)
- [geraniol co-treated with Simvastatin] affects regulation of lipid biosynthetic process, in Hep G2 Cells (PMID 21735455)
- [[geraniol co-treated with Simvastatin] affects regulation of lipid biosynthetic process] which results in increased chemical synthesis of Phosphatidylinositols, in Hep G2 Cells (PMID 21735455)
- [[geraniol co-treated with Simvastatin] affects regulation of lipid biosynthetic process] which results in increased chemical synthesis of Phosphatidylserines, in Hep G2 Cells (PMID 21735455)
- geraniol inhibits the reaction [Simvastatin affects regulation of lipid biosynthetic process], in Hep G2 Cells (PMID 21735455)
- geraniol inhibits the reaction [[Simvastatin affects regulation of lipid biosynthetic process] which results in decreased chemical synthesis of Lanosterol], in Hep G2 Cells (PMID 21735455)
- geraniol promotes the reaction [Simvastatin affects regulation of lipid biosynthetic process], in Hep G2 Cells (PMID 21735455)
- geraniol promotes the reaction [[Simvastatin affects regulation of lipid biosynthetic process] which results in increased chemical synthesis of Fatty Acids], in Hep G2 Cells (PMID 21735455)
- geraniol promotes the reaction [[Simvastatin affects regulation of lipid biosynthetic process] which results in increased chemical synthesis of Phosphatidylcholines], in Hep G2 Cells (PMID 21735455)
- geraniol promotes the reaction [[Simvastatin affects regulation of lipid biosynthetic process] which results in increased chemical synthesis of Sphingomyelins], in Hep G2 Cells (PMID 21735455)
- Simvastatin inhibits the reaction [geraniol affects regulation of lipid biosynthetic process], in Hep G2 Cells (PMID 21735455)
- Simvastatin inhibits the reaction [[geraniol affects regulation of lipid biosynthetic process] which results in increased chemical synthesis of Squalene], in Hep G2 Cells (PMID 21735455)
- Simvastatin promotes the reaction [geraniol affects regulation of lipid biosynthetic process], in Hep G2 Cells (PMID 21735455)
- Simvastatin promotes the reaction [[geraniol affects regulation of lipid biosynthetic process] which results in increased chemical synthesis of Sphingomyelins], in Hep G2 Cells (PMID 21735455)
- Simvastatin promotes the reaction [[geraniol affects regulation of lipid biosynthetic process] which results in increased chemical synthesis of Triglycerides], in Hep G2 Cells (PMID 21735455)
- geraniol results in increased response to antineoplastic agent, in Caco-2 Cells (PMID 11961066)
- geraniol results in increased response to antineoplastic agent, in PC-3 Cells (PMID 21371438)
- [geraniol results in increased response to antineoplastic agent] which results in increased susceptibility to Cisplatin, in PC-3 Cells (PMID 21371438)
- [geraniol results in increased response to antineoplastic agent] which results in increased susceptibility to Docetaxel, in PC-3 Cells (PMID 21371438)
- [geraniol results in increased response to antineoplastic agent] which results in increased susceptibility to Docetaxel, in PC-3 Cells, Heterografts (PMID 21371438)
- [geraniol results in increased response to antineoplastic agent] which results in increased susceptibility to Doxorubicin, in PC-3 Cells (PMID 21371438)
- [geraniol results in increased response to antineoplastic agent] which results in increased susceptibility to Etoposide, in PC-3 Cells (PMID 21371438)
- [geraniol results in increased response to antineoplastic agent] which results in increased susceptibility to Fluorouracil, in PC-3 Cells (PMID 21371438)
- [geraniol results in increased response to antineoplastic agent] which results in increased susceptibility to Paclitaxel, in PC-3 Cells (PMID 21371438)
- [geraniol results in increased response to antineoplastic agent] which results in increased uptake of and results in increased susceptibility to Fluorouracil, in Caco-2 Cells (PMID 11961066)
- geraniol results in increased response to gemcitabine, in Pancreas, Cell Line, Tumor (PMID 23801065)
- geraniol affects (R)-mevalonic acid metabolic process, in Hep G2 Cells (PMID 16462894)
- geraniol results in decreased (R)-mevalonic acid metabolic process, in Hep G2 Cells (PMID 23668785)
